Caption: Representation of the ?-tomatine biosynthesis in SolanaCyc. (A) Pathway diagram. (B) Indicative evidence for the curation status of the pathway. Hyperlinks to related pathways that either feed into (C) or branch out (D) of the pathway. (E) Structure of pathway compounds after increasing the detail of the pathway. (F) Pathway summary with (G) corresponding literature that is linked to external databases (see also text).
Paper: SolCyc: a database hub at the Sol Genomics Network (SGN) for the manual curation of metabolic networks in Solanum and Nicotiana specific databases. Hartmut Foerster, et al. Database (Oxford). 2018;2018:bay035. PMC5946812, F3
Pathway figure: Representation of the ?-tomatine biosynthesis in SolanaCyc
